Organism: Geobacillus sp. (strain WCH70)

Sub-pathway: coproporphyrinogen-III from 5-aminolevulinate
Step 2 of 4: Porphobilinogen deaminase, gene hemC (GWCH70_2580), UniProt C5D5K7, EC 2.5.1.61
  4 porphobilinogen + H2O = hydroxymethylbilane + 4 NH4(+) [RHEA:13185]
  Cofactors: dipyrromethane
  Function: Tetrapolymerization of the monopyrrole PBG into the hydroxymethylbilane pre-uroporphyrinogen in several discrete steps.
  Evidence for the pathway: by sequence model
Step 4 of 4: Uroporphyrinogen decarboxylase, gene hemE (GWCH70_0649), UniProt C5D6M5, EC 4.1.1.37
  uroporphyrinogen III + 4 H(+) = coproporphyrinogen III + 4 CO2 [RHEA:19865]
  Location: Cytoplasm
  Evidence for the pathway: by sequence model

Pathway: protoporphyrin-IX biosynthesis (porphyrin-containing compound metabolism) in Geobacillus sp. (strain WCH70).
